An enzyme

Reaction:
  UDP-glucose + a phenol = UDP + an aryl beta-D-glucoside

Reactions in KEGG:
  UDP-glucose + ROH <=> UDP + beta-D-Glucoside (R03526)
  UDP-glucose + Phenol <=> UDP + Aryl beta-D-glucoside (R01240)

Substrates:
  UDP-glucose; phenol

Products:
  UDP; aryl beta-D-glucoside

Pathways:
  Starch and sucrose metabolism (map00500)

Name of this enzyme: phenol beta-glucosyltransferase
EC 2.4.1.35
Class: Transferases > Glycosyltransferases > Hexosyltransferases
Systematic name: UDP-glucose:phenol beta-D-glucosyltransferase
Also called: UDPglucosyltransferase (ambiguous); phenol-beta-D-glucosyltransferase; UDP glucosyltransferase (ambiguous); UDP-glucose glucosyltransferase (ambiguous); uridine diphosphoglucosyltransferase

Comment:
  Acts on a wide range of phenols.

History:
  EC 2.4.1.35 created 1972

References:
  Dutton GJ. Uridine diphosphate glucose and the synthesis of phenolic glucosides by mollusks. Arch Biochem Biophys 116:399-405 (1966) PMID:5961845
